Pathway figure: Insulin-like Growth Factor-1 Receptor in Tobacco Smoking-Associated Lung Cancer Development
Paper: Role of Insulin-like Growth Factor-1 Receptor in Tobacco Smoking-Associated Lung Cancer Development. Ayaz Shahid, et al. Biomedicines. 2024 Mar;12(3). PMC10967781, F2
Automatic matches of the figure's words to Homo sapiens gene names (unchecked): IGFBP1, IGFBP3, IGFBP2, BAD, BCL2, MTOR, IGF2, IGF1, IGFBP5, IGFBP6, IGF1R

Caption: Schematic representation of the IGF/IGF-1R axis: (1) Insulin-like growth factor (IGF-1/2) binds to its receptor, insulin-like growth factor receptor 1 (IGF-1R), triggering a cascade of events that ultimately lead to the activation of the insulin receptor substrate (IRS). Once activated, IRS initiates the PI3K-AKT signaling pathway, which plays a crucial role in promoting cell survival. This is achieved through a reduction in apoptosis, a process of programmed cell death, and an increase in protein synthesis, which aids in cellular growth and maintenance. Overall, the activation of IRS and the subsequent PI3K-AKT signaling pathway are essential for maintaining healthy cellular functions. (2) The SHC protein acts as a signal transducer, triggering the activation of the Ras/MEK/ERK and JNK/MAPK pathways. These pathways, in turn, activate specific transcription factors that regulate the expression of target genes. By orchestrating this complex signaling cascade, the SHC protein plays a crucial role in coordinating cellular responses to diverse extracellular stimuli. This process is essential for maintaining cellular homeostasis and adapting to changing environmental conditions. (3) In addition to the activation of ligand-dependent signaling pathways, insulin-like growth factor-binding proteins (IGFBPs) 1–6 can also trigger ligand-independent signaling pathways. This means that IGFBPs can influence cellular processes even when not bound to IGFs. IGF-1R: Insulin-like growth factor receptor 1; PI3K: Phosphatidylinositol-3-kinase; AKT: Serine/threonine kinase, named protein kinase B (PKB); mTOR: Mammalian target of rapamycin; Bad: Bcl-2-associated death promoter; Bcl2: B-cell lymphoma 2; Shc: Adaptor protein; Ras: GTPase protein; JNK: c-Jun N-terminal kinase; MEK: Mitogen-activated protein kinase kinase; ERK: Extracellular regulated kinase; MAPK: Mitogen-activated protein kinase; ELK: ETS domain-containing protein
